Transport, Inner Membrane in Escherichia coli ATCC 8739 (part 2 of 2)
Subsystem of iEcolC_1368, a genome-scale metabolic model of Escherichia coli ATCC 8739. It holds 326 reactions and 245 genes.

- H+ [periplasm] + L-Leucine [periplasm] <=> H+ [cytosol] + L-Leucine [cytosol]. L-leucine reversible transport via proton symport (periplasm), encoded by EcolC_3232.
- H+ [periplasm] + Lipoate [periplasm] => H+ [cytosol] + Lipoate [cytosol]. Lipoate transport via proton symport (periplasm), no gene assigned.
- H+ [periplasm] + Inosine [periplasm] => H+ [cytosol] + Inosine [cytosol]. Inosine transport in via proton symport (periplasm), encoded by EcolC_0750.
- H+ [periplasm] + L-Lyxose [periplasm] => H+ [cytosol] + L-Lyxose [cytosol]. L-Lyxose transport via proton symport (periplasm), encoded by EcolC_4110.
- 2 H+ [periplasm] + D-Malate [periplasm] => 2 H+ [cytosol] + D-Malate [cytosol]. D-Malate transport via proton symport (2 H) (periplasm), encoded by EcolC_0189.
- ATP [cytosol] + H2O [cytosol] + Maltohexaose [periplasm] => ADP [cytosol] + H+ [cytosol] + Maltohexaose [cytosol] + Phosphate [cytosol]. Maltohexaose transport via ABC system (periplasm), encoded by EcolC_3995 and EcolC_3996 and EcolC_3997 and EcolC_3994.
- ATP [cytosol] + H2O [cytosol] + Maltopentaose [periplasm] => ADP [cytosol] + H+ [cytosol] + Maltopentaose [cytosol] + Phosphate [cytosol]. Maltopentaose transport via ABC system (periplasm), encoded by EcolC_3995 and EcolC_3996 and EcolC_3997 and EcolC_3994.
- ATP [cytosol] + H2O [cytosol] + Maltotriose [periplasm] => ADP [cytosol] + H+ [cytosol] + Maltotriose [cytosol] + Phosphate [cytosol]. Maltotriose transport via ABC system (periplasm) (EC 3.6.3), encoded by EcolC_3995 and EcolC_3996 and EcolC_3997 and EcolC_3994.
- ATP [cytosol] + H2O [cytosol] + Maltotetraose [periplasm] => ADP [cytosol] + H+ [cytosol] + Maltotetraose [cytosol] + Phosphate [cytosol]. Maltotetraose transport via ABC system (periplasm) (EC 3.6.3), encoded by EcolC_3995 and EcolC_3996 and EcolC_3997 and EcolC_3994.
- ATP [cytosol] + H2O [cytosol] + Maltose [periplasm] => ADP [cytosol] + H+ [cytosol] + Maltose [cytosol] + Phosphate [cytosol]. Maltose transport via ABC system (periplasm) (EC 3.6.3.19), encoded by EcolC_3995 and EcolC_3996 and EcolC_3997 and EcolC_3994.
- Maltose [periplasm] + Phosphoenolpyruvate [cytosol] => Maltose 6'-phosphate [cytosol] + Pyruvate [cytosol]. Maltose transport via PEP:Pyr PTS (periplasm), encoded by EcolC_1261 and malX and EcolC_1263 and EcolC_1262.
- D-Mannose 6-phosphate [periplasm] + 2 Phosphate [cytosol] => D-Mannose 6-phosphate [cytosol] + 2 Phosphate [periplasm]. Mannose-6-phosphate transport via phosphate antiport (periplasm), encoded by EcolC_0033.
- 2(alpha-D-Mannosyl)-D-glycerate [periplasm] + Phosphoenolpyruvate [cytosol] => 2(alpha-D-Mannosyl-6-phosphate)-D-glycerate [cytosol] + Pyruvate [cytosol]. 2-O-alpha-mannosyl-D-glycerate transport via PEP:Pyr PTS (periplasm), encoded by EcolC_2925 and EcolC_1263 and EcolC_1262.
- D-Mannose [periplasm] + Phosphoenolpyruvate [cytosol] => D-Mannose 6-phosphate [cytosol] + Pyruvate [cytosol]. D-mannose transport via PEP:Pyr PTS (periplasm), encoded by manX and EcolC_1814 and EcolC_1813 and EcolC_1263 and EcolC_1262.
- ATP [cytosol] + H2O [cytosol] + Isethionic acid [periplasm] => ADP [cytosol] + H+ [cytosol] + Isethionic acid [cytosol] + Phosphate [cytosol]. Isethionate transport via ABC system (periplasm), encoded by (EcolC_3263 and EcolC_3262 and EcolC_3261) or (EcolC_2660 and EcolC_2663 and EcolC_2662).
- ATP [cytosol] + H2O [cytosol] + KDO(2)-lipid IV(A) [cytosol] => ADP [cytosol] + H+ [cytosol] + KDO(2)-lipid IV(A) [periplasm] + Phosphate [cytosol]. KDO(2)-lipid IV A transport via ABC system (periplasm), encoded by EcolC_2682.
- Methanol [periplasm] <=> Methanol [cytosol]. Methanol reversible transport via diffusion (periplasm), spontaneous (no gene).
- ATP [cytosol] + H2O [cytosol] + D-Methionine [periplasm] => ADP [cytosol] + H+ [cytosol] + D-Methionine [cytosol] + Phosphate [cytosol]. D-methionine transport via ABC system (periplasm), encoded by EcolC_3461 and EcolC_3460 and EcolC_3462.
- ATP [cytosol] + H2O [cytosol] + L-Methionine Sulfoxide [periplasm] => ADP [cytosol] + H+ [cytosol] + L-Methionine Sulfoxide [cytosol] + Phosphate [cytosol]. L-methionine S-oxide transport via ABC system (periplasm), no gene assigned.
- D-Mannitol [periplasm] + Phosphoenolpyruvate [cytosol] => D-Mannitol 1-phosphate [cytosol] + Pyruvate [cytosol]. Mannitol transport via PEP:Pyr PTS (periplasm), encoded by EcolC_0113 and EcolC_1263 and EcolC_1262.
- H+ [periplasm] + Manganese [periplasm] => H+ [cytosol] + Manganese [cytosol]. Manganese (Mn+2) transport in via proton symport (periplasm), encoded by EcolC_1278.
- ATP [cytosol] + H2O [cytosol] + L-methionine-R-sulfoxide [periplasm] => ADP [cytosol] + H+ [cytosol] + L-methionine-R-sulfoxide [cytosol] + Phosphate [cytosol]. L-methionine R-oxide transport via ABC system (periplasm), no gene assigned.
- ATP [cytosol] + H2O [cytosol] + L-Methionine [periplasm] => ADP [cytosol] + H+ [cytosol] + L-Methionine [cytosol] + Phosphate [cytosol]. L-methionine transport via ABC system (periplasm), encoded by EcolC_3461 and EcolC_3460 and EcolC_3462.
- ATP [cytosol] + H2O [cytosol] + Methanesulfonate [periplasm] => ADP [cytosol] + H+ [cytosol] + Methanesulfonate [cytosol] + Phosphate [cytosol]. Methanesulfonate transport via ABC system (periplasm), encoded by EcolC_2660 and EcolC_2663 and EcolC_2662.
- NMN [periplasm] => NMN [cytosol]. NMN permease (periplasm), encoded by EcolC_2911.
- H2O [cytosol] + NMN [periplasm] => H+ [cytosol] + Nicotinamide [cytosol] + Alpha-D-Ribose 5-phosphate [cytosol]. NMN transport via NMN glycohydrolase (periplasm) (EC 3.2.2.14), no gene assigned.
- Nicotinate [periplasm] => Nicotinate [cytosol]. Nicotinic acid uptake (periplasm), no gene assigned.
- 2 H+ [periplasm] + Orotate [periplasm] => 2 H+ [cytosol] + Orotate [cytosol]. Orotate transport via proton symport (2 H) (periplasm), encoded by EcolC_0189.
- H+ [periplasm] + L-Lactate [periplasm] <=> H+ [cytosol] + L-Lactate [cytosol]. L-lactate reversible transport via proton symport (periplasm), encoded by EcolC_0105 or EcolC_0726.
- ATP [cytosol] + H2O [cytosol] + 1,2-didodecanoyl-sn-glycerol 3-phosphate [cytosol] => ADP [cytosol] + H+ [cytosol] + 1,2-didodecanoyl-sn-glycerol 3-phosphate [periplasm] + Phosphate [cytosol]. Phosphatidate transport via ABC system (n-C12:0, periplasm), encoded by EcolC_2682.
- ATP [cytosol] + H2O [cytosol] + 1,2-ditetradecanoyl-sn-glycerol 3-phosphate [cytosol] => ADP [cytosol] + H+ [cytosol] + 1,2-ditetradecanoyl-sn-glycerol 3-phosphate [periplasm] + Phosphate [cytosol]. Phosphatidate transport via ABC system (n-C14:0, periplasm), encoded by EcolC_2682.
- ATP [cytosol] + H2O [cytosol] + 1,2-ditetradec-7-enoyl-sn-glycerol 3-phosphate [cytosol] => ADP [cytosol] + H+ [cytosol] + 1,2-ditetradec-7-enoyl-sn-glycerol 3-phosphate [periplasm] + Phosphate [cytosol]. Phosphatidate transport via ABC system (n-C14:1, periplasm), encoded by EcolC_2682.
- ATP [cytosol] + H2O [cytosol] + 1,2-dihexadecanoyl-sn-glycerol 3-phosphate [cytosol] => ADP [cytosol] + H+ [cytosol] + 1,2-dihexadecanoyl-sn-glycerol 3-phosphate [periplasm] + Phosphate [cytosol]. Phosphatidate transport via ABC system (n-C16:0, periplasm), encoded by EcolC_2682.
- ATP [cytosol] + H2O [cytosol] + 1,2-dihexadec-9-enoyl-sn-glycerol 3-phosphate [cytosol] => ADP [cytosol] + H+ [cytosol] + 1,2-dihexadec-9-enoyl-sn-glycerol 3-phosphate [periplasm] + Phosphate [cytosol]. Phosphatidate transport via ABC system (n-C16:1, periplasm), encoded by EcolC_2682.
- ATP [cytosol] + H2O [cytosol] + 1,2-dioctadecanoyl-sn-glycerol 3-phosphate [cytosol] => ADP [cytosol] + H+ [cytosol] + 1,2-dioctadecanoyl-sn-glycerol 3-phosphate [periplasm] + Phosphate [cytosol]. Phosphatidate transport via ABC system (n-C18:0, periplasm), encoded by EcolC_2682.
- ATP [cytosol] + H2O [cytosol] + 1,2-dioctadec-11-enoyl-sn-glycerol 3-phosphate [cytosol] => ADP [cytosol] + H+ [cytosol] + 1,2-dioctadec-11-enoyl-sn-glycerol 3-phosphate [periplasm] + Phosphate [cytosol]. Phosphatidate transport via ABC system (n-C18:1, periplasm), encoded by EcolC_2682.
- H+ [periplasm] + Phenylacetaldehyde [periplasm] <=> H+ [cytosol] + Phenylacetaldehyde [cytosol]. Phenylacetaldehyde reversible transport via proton symport (periplasm), no gene assigned.
- ATP [cytosol] + H2O [cytosol] + Phosphatidylethanolamine (didodecanoyl, n-C12:0) [cytosol] => ADP [cytosol] + H+ [cytosol] + Phosphatidylethanolamine (didodecanoyl, n-C12:0) [periplasm] + Phosphate [cytosol]. Phosphatidylethanolamine transport via ABC system (n-C12:0, periplasm), encoded by EcolC_2682.
- ATP [cytosol] + H2O [cytosol] + Phosphatidylethanolamine (ditetradecanoyl, n-C14:0) [cytosol] => ADP [cytosol] + H+ [cytosol] + Phosphatidylethanolamine (ditetradecanoyl, n-C14:0) [periplasm] + Phosphate [cytosol]. Phosphatidylethanolamine transport via ABC system (n-C14:0, periplasm), encoded by EcolC_2682.
- ATP [cytosol] + H2O [cytosol] + Phosphatidylethanolamine (ditetradec-7-enoyl, n-C14:1) [cytosol] => ADP [cytosol] + H+ [cytosol] + Phosphatidylethanolamine (ditetradec-7-enoyl, n-C14:1) [periplasm] + Phosphate [cytosol]. Phosphatidylethanolamine transport via ABC system (n-C14:1, periplasm), encoded by EcolC_2682.
- L-alanine-D-glutamate [periplasm] + H+ [periplasm] => L-alanine-D-glutamate [cytosol] + H+ [cytosol]. L-alanyl-D-glutamate transport in via proton symport (periplasm), encoded by EcolC_1995 or EcolC_0220 or EcolC_3897 or EcolC_2946.
- ATP [cytosol] + H2O [cytosol] + Phosphatidylethanolamine (dihexadecanoyl, n-C16:0) [cytosol] => ADP [cytosol] + H+ [cytosol] + Phosphatidylethanolamine (dihexadecanoyl, n-C16:0) [periplasm] + Phosphate [cytosol]. Phosphatidylethanolamine transport via ABC system (n-C16:0, periplasm), encoded by EcolC_2682.
- ATP [cytosol] + H2O [cytosol] + Phosphatidylethanolamine (dihexadec-9enoyl, n-C16:1) [cytosol] => ADP [cytosol] + H+ [cytosol] + Phosphatidylethanolamine (dihexadec-9enoyl, n-C16:1) [periplasm] + Phosphate [cytosol]. Phosphatidylethanolamine transport via ABC system (n-C16:1, periplasm), encoded by EcolC_2682.
- ATP [cytosol] + H2O [cytosol] + Phosphatidylethanolamine (dioctadecanoyl, n-C18:0) [cytosol] => ADP [cytosol] + H+ [cytosol] + Phosphatidylethanolamine (dioctadecanoyl, n-C18:0) [periplasm] + Phosphate [cytosol]. Phosphatidylethanolamine transport via ABC system (n-C18:0, periplasm), encoded by EcolC_2682.
- ATP [cytosol] + H2O [cytosol] + Phosphatidylethanolamine (dioctadec-11-enoyl, n-C18:1) [cytosol] => ADP [cytosol] + H+ [cytosol] + Phosphatidylethanolamine (dioctadec-11-enoyl, n-C18:1) [periplasm] + Phosphate [cytosol]. Phosphatidylethanolamine transport via ABC system (n-C18:1, periplasm), encoded by EcolC_2682.
- ATP [cytosol] + H2O [cytosol] + Phosphatidylglycerol (didodecanoyl, n-C12:0) [cytosol] => ADP [cytosol] + H+ [cytosol] + Phosphatidylglycerol (didodecanoyl, n-C12:0) [periplasm] + Phosphate [cytosol]. Phosphatidylglycerol transport via ABC system (n-C12:0, periplasm), encoded by EcolC_2682.
- ATP [cytosol] + H2O [cytosol] + Phosphatidylglycerol (ditetradecanoyl, n-C14:0) [cytosol] => ADP [cytosol] + H+ [cytosol] + Phosphatidylglycerol (ditetradecanoyl, n-C14:0) [periplasm] + Phosphate [cytosol]. Phosphatidylglycerol transport via ABC system (n-C14:0, periplasm), encoded by EcolC_2682.
- ATP [cytosol] + H2O [cytosol] + Phosphatidylglycerol (ditetradec-7-enoyl, n-C14:1) [cytosol] => ADP [cytosol] + H+ [cytosol] + Phosphatidylglycerol (ditetradec-7-enoyl, n-C14:1) [periplasm] + Phosphate [cytosol]. Phosphatidylglycerol transport via ABC system (n-C14:1, periplasm), encoded by EcolC_2682.
- ATP [cytosol] + H2O [cytosol] + Phosphatidylglycerol (dihexadecanoyl, n-C16:0) [cytosol] => ADP [cytosol] + H+ [cytosol] + Phosphatidylglycerol (dihexadecanoyl, n-C16:0) [periplasm] + Phosphate [cytosol]. Phosphatidylglycerol transport via ABC system (n-C16:0, periplasm), encoded by EcolC_2682.
- ATP [cytosol] + H2O [cytosol] + Phosphatidylglycerol (dihexadec-9-enoyl, n-C16:1) [cytosol] => ADP [cytosol] + H+ [cytosol] + Phosphatidylglycerol (dihexadec-9-enoyl, n-C16:1) [periplasm] + Phosphate [cytosol]. Phosphatidylglycerol transport via ABC system (n-C16:1, periplasm), encoded by EcolC_2682.
- L-alanine-L-glutamate [periplasm] + H+ [periplasm] => L-alanine-L-glutamate [cytosol] + H+ [cytosol]. L-alanyl-L-glutamate transport in via proton symport (periplasm), encoded by EcolC_1995 or EcolC_0220 or EcolC_3897 or EcolC_2946.
- ATP [cytosol] + H2O [cytosol] + Phosphatidylglycerol (dioctadecanoyl, n-C18:0) [cytosol] => ADP [cytosol] + H+ [cytosol] + Phosphatidylglycerol (dioctadecanoyl, n-C18:0) [periplasm] + Phosphate [cytosol]. Phosphatidylglycerol transport via ABC system (n-C18:0, periplasm), encoded by EcolC_2682.
- ATP [cytosol] + H2O [cytosol] + Phosphatidylglycerol (dioctadec-11-enoyl, n-C18:1) [cytosol] => ADP [cytosol] + H+ [cytosol] + Phosphatidylglycerol (dioctadec-11-enoyl, n-C18:1) [periplasm] + Phosphate [cytosol]. Phosphatidylglycerol transport via ABC system (n-C18:1, periplasm), encoded by EcolC_2682.
- ATP [cytosol] + H2O [cytosol] + Phosphatidylglycerophosphate (didodecanoyl, n-C12:0) [cytosol] => ADP [cytosol] + H+ [cytosol] + Phosphatidylglycerophosphate (didodecanoyl, n-C12:0) [periplasm] + Phosphate [cytosol]. Phosphatidylglycerophosphate transport via ABC system (n-C12:0, periplasm), encoded by EcolC_2682.
- ATP [cytosol] + H2O [cytosol] + Phosphatidylglycerophosphate (ditetradecanoyl, n-C14:0) [cytosol] => ADP [cytosol] + H+ [cytosol] + Phosphatidylglycerophosphate (ditetradecanoyl, n-C14:0) [periplasm] + Phosphate [cytosol]. Phosphatidylglycerophosphate transport via ABC system (n-C14:0, periplasm), encoded by EcolC_2682.
- ATP [cytosol] + H2O [cytosol] + Phosphatidylglycerophosphate (ditetradec-7-enoyl, n-C14:1) [cytosol] => ADP [cytosol] + H+ [cytosol] + Phosphatidylglycerophosphate (ditetradec-7-enoyl, n-C14:1) [periplasm] + Phosphate [cytosol]. Phosphatidylglycerophosphate transport via ABC system (n-C14:1, periplasm), encoded by EcolC_2682.
- ATP [cytosol] + H2O [cytosol] + Phosphatidylglycerophosphate (dihexadecanoyl, n-C16:0) [cytosol] => ADP [cytosol] + H+ [cytosol] + Phosphatidylglycerophosphate (dihexadecanoyl, n-C16:0) [periplasm] + Phosphate [cytosol]. Phosphatidylglycerophosphate transport via ABC system (n-C16:0, periplasm), encoded by EcolC_2682.
- ATP [cytosol] + H2O [cytosol] + Phosphatidylglycerophosphate (dihexadec-9-enoyl, n-C16:1) [cytosol] => ADP [cytosol] + H+ [cytosol] + Phosphatidylglycerophosphate (dihexadec-9-enoyl, n-C16:1) [periplasm] + Phosphate [cytosol]. Phosphatidylglycerophosphate transport via ABC system (n-C16:1, periplasm), encoded by EcolC_2682.
- ATP [cytosol] + H2O [cytosol] + Phosphatidylglycerophosphate (dioctadecanoyl, n-C18:0) [cytosol] => ADP [cytosol] + H+ [cytosol] + Phosphatidylglycerophosphate (dioctadecanoyl, n-C18:0) [periplasm] + Phosphate [cytosol]. Phosphatidylglycerophosphate transport via ABC system (n-C18:0, periplasm), encoded by EcolC_2682.
- ATP [cytosol] + H2O [cytosol] + Phosphatidylglycerophosphate (dioctadec-11-enoyl, n-C18:1) [cytosol] => ADP [cytosol] + H+ [cytosol] + Phosphatidylglycerophosphate (dioctadec-11-enoyl, n-C18:1) [periplasm] + Phosphate [cytosol]. Phosphatidylglycerophosphate transport via ABC system (n-C18:1, periplasm), encoded by EcolC_2682.
- ATP [cytosol] + H2O [cytosol] + Protoheme [cytosol] => ADP [cytosol] + H+ [cytosol] + Protoheme [periplasm] + Phosphate [cytosol]. Protoheme transport via ABC system (periplasm) (EC 3.6.3.41), encoded by EcolC_1449 and EcolC_1450 and EcolC_1451 and EcolC_1452 and EcolC_1453.
- H+ [periplasm] + L-Phenylalanine [periplasm] <=> H+ [cytosol] + L-Phenylalanine [cytosol]. L-phenylalanine reversible transport via proton symport (periplasm), encoded by EcolC_2184 or EcolC_3547 or EcolC_3070.
- Sodium [periplasm] + (R)-Pantothenate [periplasm] => Sodium [cytosol] + (R)-Pantothenate [cytosol]. Pantothenate sodium symporter (periplasm), encoded by EcolC_0448.
- Propanal [cytosol] <=> Propanal [periplasm]. Propanal transport via channel (periplasm), no gene assigned.
- Sodium [periplasm] + Propionate (n-C3:0) [periplasm] => Sodium [cytosol] + Propionate (n-C3:0) [cytosol]. Na+/Propionate symporter (periplasm), encoded by EcolC_2580.
- H+ [periplasm] + Phenylpropanoate [periplasm] <=> H+ [cytosol] + Phenylpropanoate [cytosol]. 3-phenylpropionate transport via proton symport, reversible (periplasm), encoded by EcolC_1141.
- ATP [cytosol] + H2O [cytosol] + Putrescine [periplasm] => ADP [cytosol] + H+ [cytosol] + Phosphate [cytosol] + Putrescine [cytosol]. Putrescine transport via ABC system (periplasm) (EC 3.6.3.31), encoded by (EcolC_2742 and EcolC_2741 and EcolC_2740 and EcolC_2739) or (EcolC_2477 and EcolC_2478 and EcolC_2479 and EcolC_2480) or (EcolC_2219 and EcolC_2218 and EcolC_2217 and EcolC_2216).
- Ornithine [cytosol] + Putrescine [periplasm] <=> Ornithine [periplasm] + Putrescine [cytosol]. Putrescine/ornithine antiporter (periplasm), encoded by EcolC_2964.
- L-Arginine [periplasm] + Ornithine [cytosol] <=> L-Arginine [cytosol] + Ornithine [periplasm]. Arginine/ornithine antiporter (periplasm), encoded by EcolC_2025.
- Agmatine [cytosol] + L-Arginine [periplasm] <=> Agmatine [periplasm] + L-Arginine [cytosol]. Arginine/agmatine antiport (periplasm), encoded by EcolC_3912.
- L-Arginine [cytosol] + H+ [periplasm] => L-Arginine [periplasm] + H+ [cytosol]. L-arginine transport out via proton antiport (cytoplasm to periplasm), encoded by EcolC_0787.
- L-Arginine [periplasm] + ATP [cytosol] + H2O [cytosol] => ADP [cytosol] + L-Arginine [cytosol] + H+ [cytosol] + Phosphate [cytosol]. L-arginine transport via ABC system (periplasm) (EC 3.6.3.21), encoded by (EcolC_1342 and EcolC_1345 and EcolC_1346 and EcolC_1344) or (EcolC_2733 and EcolC_2736 and EcolC_2735 and EcolC_2732 and EcolC_2734).
- ATP [cytosol] + H2O [cytosol] + Ornithine [periplasm] => ADP [cytosol] + H+ [cytosol] + Ornithine [cytosol] + Phosphate [cytosol]. Ornithine transport via ABC system (periplasm) (EC 3.6.3.21), encoded by EcolC_1342 and EcolC_1345 and EcolC_1346 and EcolC_1344.
- H+ [periplasm] + Putrescine [periplasm] => H+ [cytosol] + Putrescine [cytosol]. Putrescine transport in via proton symport, encoded by EcolC_2329 or EcolC_2964.
- ATP [cytosol] + H2O [cytosol] + L-Prolinylglycine [periplasm] => ADP [cytosol] + H+ [cytosol] + Phosphate [cytosol] + L-Prolinylglycine [cytosol]. L-Prolinylglycine (Pro-Gly) transport via ABC system (periplasm), encoded by EcolC_0171 and EcolC_0172 and EcolC_0173 and EcolC_0174 and EcolC_0175.
- ATP [cytosol] + H2O [cytosol] + L-Proline [periplasm] => ADP [cytosol] + H+ [cytosol] + Phosphate [cytosol] + L-Proline [cytosol]. L-proline transport via ABC system (periplasm), encoded by EcolC_1029 and EcolC_1028 and EcolC_1027.
- H+ [periplasm] + L-Proline [periplasm] <=> H+ [cytosol] + L-Proline [cytosol]. L-proline reversible transport via proton symport (periplasm), encoded by EcolC_3916.
- Sodium [periplasm] + L-Proline [periplasm] => Sodium [cytosol] + L-Proline [cytosol]. Na+/Proline-L symporter (periplasm), encoded by EcolC_2580.
- Pyridoxamine [periplasm] => Pyridoxamine [cytosol]. Pyridoxamine import, no gene assigned.
- H+ [periplasm] + Psicoselysine [periplasm] => H+ [cytosol] + Psicoselysine [cytosol]. Psicoselysine transport via proton symport (periplasm), encoded by EcolC_0342.
- Pyridoxine [periplasm] => Pyridoxine [cytosol]. Pyridoxine import, no gene assigned.
- Pyridoxal [periplasm] => Pyridoxal [cytosol]. Pyridoxal import, no gene assigned.
- Quinate [periplasm] <=> Quinate [cytosol]. Quinate transport (periplasm), no gene assigned.
- H+ [periplasm] + L-Rhamnose [periplasm] => H+ [cytosol] + L-Rhamnose [cytosol]. L-rhamnose transport via proton symport (periplasm), encoded by EcolC_4110.
- Phosphoenolpyruvate [cytosol] + D-Sorbitol [periplasm] => Pyruvate [cytosol] + D-Sorbitol 6-phosphate [cytosol]. D-sorbitol transport via PEP:Pyr PTS (periplasm), encoded by EcolC_1263 and EcolC_1262 and EcolC_1010 and EcolC_1008 and EcolC_1009.
- ATP [cytosol] + H2O [cytosol] + D-Ribose [periplasm] => ADP [cytosol] + H+ [cytosol] + Phosphate [cytosol] + D-Ribose [cytosol]. D-ribose transport via ABC system (periplasm) (EC 3.6.3.17), encoded by (EcolC_3780 and EcolC_3783 and EcolC_3782 and EcolC_3781) or (EcolC_4245 and EcolC_4243 and EcolC_4244 and EcolC_4246) or (EcolC_3939 and EcolC_3938 and EcolC_3940).
- H+ [periplasm] + L-Serine [periplasm] <=> H+ [cytosol] + L-Serine [cytosol]. L-serine reversible transport via proton symport (periplasm), encoded by EcolC_0916 or EcolC_0582.
- Sodium [periplasm] + L-Serine [periplasm] => Sodium [cytosol] + L-Serine [cytosol]. L-serine via sodium symport (periplasm), encoded by EcolC_0611.
- Phosphoenolpyruvate [cytosol] + Sucrose [periplasm] => Pyruvate [cytosol] + Sucrose 6-phosphate [cytosol]. Sucrose transport via PEP:Pyr  (periplasm), encoded by EcolC_1261 and EcolC_1250 and EcolC_1263 and EcolC_1262.
- ATP [cytosol] + H2O [cytosol] + Sulfoacetate [periplasm] => ADP [cytosol] + H+ [cytosol] + Phosphate [cytosol] + Sulfoacetate [cytosol]. Sulfoacetate transport via ABC system (periplasm), encoded by EcolC_2660 and EcolC_2663 and EcolC_2662.
- H+ [periplasm] + Shikimate [periplasm] => H+ [cytosol] + Shikimate [cytosol]. Shikimate transport in via proton symport (periplasm), encoded by EcolC_1662.
- 3 H+ [periplasm] + D-tartrate [periplasm] => 3 H+ [cytosol] + D-tartrate [cytosol]. D-tartrate transport via proton symport (3 H) (periplasm), encoded by EcolC_3904.
- ATP [cytosol] + H2O [cytosol] + Taurine [periplasm] => ADP [cytosol] + H+ [cytosol] + Phosphate [cytosol] + Taurine [cytosol]. Taurine transport via ABC system (periplasm) (EC 3.6.3.36), encoded by EcolC_3263 and EcolC_3262 and EcolC_3261.
- Protein disulfide isomerase II (oxidized) [periplasm] + Fused thiol:disulfide interchange protein (reduced) [cytosol] => Protein disulfide isomerase II (reduced) [periplasm] + Fused thiol:disulfide interchange protein (oxidized) [cytosol]. Thiol:disulfide reductase (DsbC), encoded by EcolC_0816 and EcolC_3876.
- Fused thiol:disulfide interchange protein (reduced) [cytosol] + Periplasmic disulfide isomerase/thiol-disulphide oxidase (oxidized) [periplasm] => Fused thiol:disulfide interchange protein (oxidized) [cytosol] + Periplasmic disulfide isomerase/thiol-disulphide oxidase (reduced) [periplasm]. Thiol:disulfide reductase (DsbG), encoded by EcolC_3876 and EcolC_3039.
- H+ [periplasm] + Thymidine [periplasm] => H+ [cytosol] + Thymidine [cytosol]. Thymidine transport in via proton symport (periplasm), encoded by EcolC_1277 or EcolC_0750.
- ATP [cytosol] + H2O [cytosol] + Thiamin [periplasm] => ADP [cytosol] + H+ [cytosol] + Phosphate [cytosol] + Thiamin [cytosol]. Thiamine transport via ABC system (periplasm), encoded by EcolC_3589 and EcolC_3590 and EcolC_3591.
- H+ [periplasm] + Thymine [cytosol] => H+ [cytosol] + Thymine [periplasm]. Thymine transport out via proton antiport (periplasm), no gene assigned.
- H+ [periplasm] + L-Tyrosine [periplasm] <=> H+ [cytosol] + L-Tyrosine [cytosol]. L-tyrosine reversible transport via proton symport (periplasm), encoded by EcolC_2184 or EcolC_1729 or EcolC_3547 or EcolC_3070.
- Phosphoenolpyruvate [cytosol] + Trehalose [periplasm] => Pyruvate [cytosol] + Alpha,alpha'-Trehalose 6-phosphate [cytosol]. Trehalose transport via PEP:Pyr PTS (periplasm) (EC 2.7.1.69), encoded by EcolC_1261 and EcolC_1263 and EcolC_1262 and EcolC_3771.
- H+ [periplasm] + L-Tryptophan [periplasm] <=> H+ [cytosol] + L-Tryptophan [cytosol]. L-tryptophan reversible transport via proton symport (periplasm), encoded by EcolC_0537 or EcolC_4285 or EcolC_2184 or EcolC_3547.
- H+ [periplasm] + Uracil [periplasm] => H+ [cytosol] + Uracil [cytosol]. Uracil transport in via proton symport (periplasm), encoded by EcolC_1179.
- H+ [periplasm] + Uracil [periplasm] <=> H+ [cytosol] + Uracil [cytosol]. Uracil transport in via proton symport (periplasm), encoded by EcolC_2589.
- Urea [periplasm] <=> Urea [cytosol]. Urea transport via facilitate diffusion (periplasm), encoded by EcolC_4091.
- H+ [periplasm] + Uridine [periplasm] => H+ [cytosol] + Uridine [cytosol]. Uridine transport in via proton symport (periplasm), encoded by EcolC_1277 or EcolC_0750.
- ATP [cytosol] + H2O [cytosol] + L-Valine [periplasm] => ADP [cytosol] + H+ [cytosol] + Phosphate [cytosol] + L-Valine [cytosol]. L-valine transport via ABC system (periplasm), encoded by EcolC_0262 and EcolC_0261 and EcolC_0259 and EcolC_0256 and EcolC_0260.
- H+ [periplasm] + L-Valine [periplasm] <=> H+ [cytosol] + L-Valine [cytosol]. L-valine reversible transport via proton symport (periplasm), encoded by EcolC_3232 or (EcolC_1024 and EcolC_1025).
- H+ [periplasm] + Xanthine [periplasm] => H+ [cytosol] + Xanthine [cytosol]. Xanthine transport in via proton symport (periplasm), encoded by EcolC_0057 or EcolC_0826.
- Xanthine [periplasm] <=> Xanthine [cytosol]. Xanthine reversible transport (periplasm), no gene assigned.
- H+ [periplasm] + L-Xylulose [periplasm] => H+ [cytosol] + L-Xylulose [cytosol]. L-xylulose transport in via proton symport (periplasm), encoded by yiaM and EcolC_0136 and EcolC_0135.
- ATP [cytosol] + H2O [cytosol] + D-Xylose [periplasm] => ADP [cytosol] + H+ [cytosol] + Phosphate [cytosol] + D-Xylose [cytosol]. D-xylose transport via ABC system (periplasm), encoded by EcolC_0148 and EcolC_0147 and EcolC_0146.
- H+ [periplasm] + D-Xylose [periplasm] => H+ [cytosol] + D-Xylose [cytosol]. D-xylose transport in via proton symport (periplasm), encoded by EcolC_3998.
- 1-deoxy-D-xylulose [periplasm] + H+ [periplasm] => 1-deoxy-D-xylulose [cytosol] + H+ [cytosol]. 1-deoxy-d-xyluose transport, no gene assigned.
- 4-Hydroxy-L-threonine [periplasm] + H+ [periplasm] <=> 4-Hydroxy-L-threonine [cytosol] + H+ [cytosol]. 4-hydroxy-L-threonine transport, encoded by EcolC_0582.
- N-Acetyl-D-galactosamine [periplasm] + Phosphoenolpyruvate [cytosol] => N Acetyl D galactosamine 6 phosphate [cytosol] + Pyruvate [cytosol]. N-Acetyl-D-galactosamine transport via PEP:Pyr PTS  (periplasm), encoded by EcolC_0567 and EcolC_0566 and EcolC_0565 and EcolC_0564 and EcolC_0563.
- L-Arabinose [periplasm] + ATP [cytosol] + H2O [cytosol] => ADP [cytosol] + L-Arabinose [cytosol] + H+ [cytosol] + Phosphate [cytosol]. L-arabinose transport via ABC system (periplasm) (EC 3.6.3.17), encoded by EcolC_1734 and EcolC_1735 and EcolC_1736.
- L-Arabinose [periplasm] + H+ [periplasm] <=> L-Arabinose [cytosol] + H+ [cytosol]. L-arabinose transport via proton symport (periplasm), encoded by EcolC_0874.
- L-Arabinose [cytosol] + H+ [periplasm] => L-Arabinose [periplasm] + H+ [cytosol]. L-arabinose transport via proton antiport (periplasm), encoded by EcolC_2130.
- Citrate [cytosol] + H+ [periplasm] => Citrate [periplasm] + H+ [cytosol]. Citrate transport out via proton antiport (periplasm), no gene assigned.
- Citrate [periplasm] + Succinate [cytosol] => Citrate [cytosol] + Succinate [periplasm]. Citrate transport via succinate antiport (periplasm), encoded by EcolC_3032.
- 2 H+ [periplasm] + Succinate [periplasm] => 2 H+ [cytosol] + Succinate [cytosol]. Succinate transport via proton symport (2 H) (periplasm), encoded by EcolC_0189.
- L-Aspartate [periplasm] + Succinate [cytosol] => L-Aspartate [cytosol] + Succinate [periplasm]. Succinate:aspartate antiporter (periplasm), encoded by EcolC_3874 or EcolC_3904 or EcolC_3023. Closed in the default model.
- 3 H+ [periplasm] + Succinate [periplasm] => 3 H+ [cytosol] + Succinate [cytosol]. Succintate transport via proton symport (3 H) (periplasm), encoded by EcolC_3904 or EcolC_3874.
- H+ [periplasm] + Succinate [cytosol] => H+ [cytosol] + Succinate [periplasm]. Succinate transport out via proton antiport (periplasm), no gene assigned.
- Succinate [cytosol] + L-tartrate [periplasm] <=> Succinate [periplasm] + L-tartrate [cytosol]. Tartrate/succinate antiporter (periplasm), encoded by EcolC_0636.
- Fumarate [periplasm] + Succinate [cytosol] => Fumarate [cytosol] + Succinate [periplasm]. Succinate:fumarate antiporter (periplasm), encoded by EcolC_3904 or EcolC_3023 or EcolC_3874. Closed in the default model.
- L-Malate [periplasm] + Succinate [cytosol] => L-Malate [cytosol] + Succinate [periplasm]. Succinate:malate antiporter (periplasm), encoded by EcolC_3874 or EcolC_3904 or EcolC_3023. Closed in the default model.
- H+ [periplasm] + L-Malate [cytosol] => H+ [cytosol] + L-Malate [periplasm]. L-malate transport out via proton antiport (periplasm), no gene assigned.
- 2 H+ [periplasm] + L-Malate [periplasm] => 2 H+ [cytosol] + L-Malate [cytosol]. Malate transport via proton symport (2 H) (periplasm), encoded by EcolC_0189.
- 3 H+ [periplasm] + L-Malate [periplasm] => 3 H+ [cytosol] + L-Malate [cytosol]. Malate transport via proton symport (3 H) (periplasm), encoded by EcolC_3904 or EcolC_3874.
- Succinate [cytosol] + D-tartrate [periplasm] => Succinate [periplasm] + D-tartrate [cytosol]. Succinate:D-tartrate antiporter (periplasm), encoded by EcolC_3904. Closed in the default model.
- 1,5-Diaminopentane [cytosol] + H+ [periplasm] + L-Lysine [periplasm] => 1,5-Diaminopentane [periplasm] + H+ [cytosol] + L-Lysine [cytosol]. Lysine/Cadaverine antiporter (periplasm), encoded by EcolC_3895.
- H+ [periplasm] + L-Lysine [cytosol] => H+ [cytosol] + L-Lysine [periplasm]. L-lysine transport out via proton antiport (cytoplasm to periplasm), encoded by EcolC_0787.
- ATP [cytosol] + H2O [cytosol] + L-Lysine [periplasm] => ADP [cytosol] + H+ [cytosol] + L-Lysine [cytosol] + Phosphate [cytosol]. L-lysine transport via ABC system (periplasm) (EC 3.6.3.21), encoded by EcolC_1342 and EcolC_1345 and EcolC_1346 and EcolC_1344.
- H+ [periplasm] + L-Lysine [periplasm] => H+ [cytosol] + L-Lysine [cytosol]. L-lysine transport in via proton symport (periplasm), encoded by EcolC_1492.
- L-Cysteine [cytosol] => L-Cysteine [periplasm]. L-cysteine export via facilitated transport, encoded by EcolC_1099 or EcolC_2125.
- ATP [cytosol] + L-Cysteine [periplasm] + H2O [cytosol] => ADP [cytosol] + L-Cysteine [cytosol] + H+ [cytosol] + Phosphate [cytosol]. L-cysteine uptake via ABC system (periplasm) (EC 3.6.3.21), no gene assigned.
- ATP [cytosol] + L-Cysteine [cytosol] + H2O [cytosol] => ADP [cytosol] + L-Cysteine [periplasm] + H+ [cytosol] + Phosphate [cytosol]. L-cysteine export via ABC system (cytoplasm to periplasm) (EC 3.6.3.21), encoded by EcolC_2710 and EcolC_2709.
- ATP [cytosol] + D-Carnitine [periplasm] + H2O [cytosol] => ADP [cytosol] + D-Carnitine [cytosol] + H+ [cytosol] + Phosphate [cytosol]. D-carnitine transport via ABC system (periplasm), encoded by EcolC_1029 and EcolC_1028 and EcolC_1027.
- D-Carnitine [periplasm] + H+ [periplasm] <=> D-Carnitine [cytosol] + H+ [cytosol]. D-carnitine outward transport (H+ antiport), encoded by EcolC_3916.
- D-Carnitine [cytosol] + L-Carnitine [periplasm] => D-Carnitine [periplasm] + L-Carnitine [cytosol]. L-carnitine/D-carnitine antiporter (periplasm), encoded by EcolC_3615.
- Formate [periplasm] + H+ [periplasm] => Formate [cytosol] + H+ [cytosol]. Formate transport via proton symport (uptake only, periplasm), encoded by EcolC_2692 or EcolC_1184.
- Formate [cytosol] => Formate [periplasm]. Formate transport via diffusion (cytoplasm to periplasm), encoded by EcolC_2692 or EcolC_1184.
- ATP [cytosol] + Reduced glutathione [cytosol] + H2O [cytosol] => ADP [cytosol] + Reduced glutathione [periplasm] + H+ [cytosol] + Phosphate [cytosol]. Glutathione export via ABC system (cytoplasm to periplasm), encoded by EcolC_2710 and EcolC_2709.
- ATP [cytosol] + Reduced glutathione [periplasm] + H2O [cytosol] => ADP [cytosol] + Reduced glutathione [cytosol] + H+ [cytosol] + Phosphate [cytosol]. Reduced glutathione via ABC system (periplasm), encoded by EcolC_2815 and EcolC_2814 and EcolC_2813 and EcolC_2812.
- H+ [periplasm] + Melibiose [periplasm] => H+ [cytosol] + Melibiose [cytosol]. Melibiose transport in via symport (periplasm), encoded by EcolC_3907.
- H+ [periplasm] + Melibiose [cytosol] => H+ [cytosol] + Melibiose [periplasm]. Melibiose transport in via antiport (periplasm), encoded by EcolC_2130.
- H+ [periplasm] + Lactose [cytosol] => H+ [cytosol] + Lactose [periplasm]. Lactose transport via proton aniport (periplasm), encoded by EcolC_1478 or EcolC_3587 or EcolC_2130.
- H+ [periplasm] + Lactose [periplasm] <=> H+ [cytosol] + Lactose [cytosol]. Lactose transport via proton symport (periplasm), encoded by EcolC_3282.
- ATP [cytosol] + H2O [cytosol] + Spermidine [periplasm] => ADP [cytosol] + H+ [cytosol] + Phosphate [cytosol] + Spermidine [cytosol]. Spermidine transport via ABC system (periplasm) (EC 3.6.3.31), encoded by (EcolC_2477 and EcolC_2478 and EcolC_2479 and EcolC_2480) or (EcolC_2219 and EcolC_2218 and EcolC_2217 and EcolC_2216).
- H+ [periplasm] + Spermidine [cytosol] => H+ [cytosol] + Spermidine [periplasm]. Spermidine transport out via proton antiport (periplasm), encoded by EcolC_2031 and EcolC_2030.
- ATP [cytosol] + H2O [cytosol] + L-Threonine [periplasm] => ADP [cytosol] + H+ [cytosol] + Phosphate [cytosol] + L-Threonine [cytosol]. L-threonine transport via ABC system (periplasm), encoded by EcolC_0262 and EcolC_0261 and EcolC_0259 and EcolC_0256 and EcolC_0260.
- H+ [periplasm] + L-Threonine [cytosol] => H+ [cytosol] + L-Threonine [periplasm]. L-threonine efflux transport via proton antiport (periplasm), encoded by EcolC_2830 or EcolC_4185.
- H+ [periplasm] + L-Threonine [periplasm] <=> H+ [cytosol] + L-Threonine [cytosol]. L-threonine reversible transport via proton symport (periplasm), encoded by EcolC_0582.
- Sodium [periplasm] + L-Threonine [periplasm] => Sodium [cytosol] + L-Threonine [cytosol]. L-threonine  via sodium symport (periplasm), encoded by EcolC_0611.
- D Arabinose [periplasm] + H+ [periplasm] <=> D Arabinose [cytosol] + H+ [cytosol]. D-arabinose transport via proton symport (periplasm), encoded by EcolC_0874.
- D Arabinose [cytosol] + H+ [periplasm] => D Arabinose [periplasm] + H+ [cytosol]. D-arabinose transport via proton antiport (periplasm), encoded by EcolC_2130.
- D Arabinose [periplasm] + ATP [cytosol] + H2O [cytosol] => ADP [cytosol] + D Arabinose [cytosol] + H+ [cytosol] + Phosphate [cytosol]. D-arabinose transport via ABC system (periplasm), encoded by EcolC_1734 and EcolC_1735 and EcolC_1736.